Vmn1r218 (MGI:MGI:2159691)
Organism: Mus musculus
Type: Gene Ontology causal activity model

Annotated activities:
- Vmn1r218 acts causally upstream of or within response to pheromone [sequence similarity: PMID 11802169]
- Vmn1r218 has pheromone binding [sequence similarity: PMID 11802169]
- Vmn1r218 has pheromone receptor activity [sequence similarity: PMID 11802169]
Other statements:
- Vmn1r218 (located in plasma membrane) [sequence similarity: PMID 11802169]